# Insulin human (USP/INN)
KEGG drug D03230
Also called: Insulin human (genetical recombination) (JP19); Insulin human (biosynthesis) (JAN); Insulin human (synthesis) (JAN); Humulin (TN)

## Properties
Formula: C257H383N65O77S6
Exact mass: 5803.6377
Mol weight: 5807.58
Type: Peptide
Sequence: (A chain) Gly Ile Val Glu Gln Cys Cys Thr Ser Ile Cys Ser Leu Tyr Gln Leu Glu Asn Tyr Cys Asn (B chain) Phe Val Asn Gln His Leu Cys Gly Ser His Leu Val Glu Ala Leu Tyr Leu Val Cys Gly Glu Arg Gly Phe Phe Tyr Thr Pro Lys Thr (Disulfide bridge: A6-A11, A7-B7, A20-B19)

## Efficacy
Antidiabetic, Insulin receptor agonist

## Diseases
Diabetes mellitus

## Targets
INSR (CD220)

## Pathways of the targets
Insulin signaling pathway (hsa04910)
Type II diabetes mellitus (hsa04930)

## Interactions
CYP induction: CYP1A2

## Class
Antidiabetic agent
DG01636  Insulin preparation
DG01802  Human insulin
Metabolizing enzyme inducer
DG01637  CYP1A2 inducer

## Classification
Anatomical Therapeutic Chemical (ATC) classification > A ALIMENTARY TRACT AND METABOLISM > A10 DRUGS USED IN DIABETES > A10A INSULINS AND ANALOGUES > A10AB Insulins and analogues for injection, fast-acting > A10AB01 Insulin (human)
Anatomical Therapeutic Chemical (ATC) classification > A ALIMENTARY TRACT AND METABOLISM > A10 DRUGS USED IN DIABETES > A10A INSULINS AND ANALOGUES > A10AC Insulins and analogues for injection, intermediate-acting > A10AC01 Insulin (human)
Anatomical Therapeutic Chemical (ATC) classification > A ALIMENTARY TRACT AND METABOLISM > A10 DRUGS USED IN DIABETES > A10A INSULINS AND ANALOGUES > A10AD Insulins and analogues for injection, intermediate- or long-acting combined with fast-acting > A10AD01 Insulin (human)
Anatomical Therapeutic Chemical (ATC) classification > A ALIMENTARY TRACT AND METABOLISM > A10 DRUGS USED IN DIABETES > A10A INSULINS AND ANALOGUES > A10AE Insulins and analogues for injection, long-acting > A10AE01 Insulin (human)
Anatomical Therapeutic Chemical (ATC) classification > A ALIMENTARY TRACT AND METABOLISM > A10 DRUGS USED IN DIABETES > A10A INSULINS AND ANALOGUES > A10AF Insulins and analogues for inhalation > A10AF01 Insulin (human)
USP drug classification > Blood Glucose Regulators > Insulins > Insulin, Rapid-acting > Insulin Human (Inhaled)
USP drug classification > Blood Glucose Regulators > Insulins > Insulin, Short-acting > Insulin Human
Therapeutic category of drugs in Japan > 2  Agents affecting individual organs > 24  Hormones > 249  Miscellaneous > 2492  Pancreatic hormones
Drug groups > Antidiabetic agent > DG01636  Insulin preparation > DG01802  Human insulin
Drug groups > Metabolizing enzyme inducer > DG01637  CYP1A2 inducer
Drug classes > Antidiabetic agent > DG01636  Insulin preparation
Target-based classification of drugs > Protein kinases > Receptor tyrosine kinases (RTK) > INSR family > INSR (CD220)
Drugs listed in the Japanese Pharmacopoeia > Chemicals
New drug approvals in Europe [br08329.html] > European public assessment reports (EPAR) authorised medicine
Drug metabolizing enzymes and transporters [br08309.html] > Drug metabolizing enzymes

## Comment
Therapeutic category: 2492
ATC code: A10AB01 A10AC01 A10AD01 A10AE01 A10AF01
Product: D03230<JP/US>

## Cross-references
CAS: 11061-68-0
PubChem: 17397383
